perfluorooctane sulfonic acid (part 1 of 5)
Gadus morhua, Comparative Toxicogenomics Database, MeSH C076994

Perfluorooctane sulfonic acid results in increased expression of mRNA:
- AAGAB, AAMP, AAR2, ABCD3A, ABCE1, ABHD11, ACAA2, ACADS, ACADVL, ACOT11B, ACTL6A, ACTR2, ACTR8, ADIPOR1A, ADPGK2, ADPRS, ADSS2, AFG3L1, AGK, AGXTB, AHSA1B, AIDA, AIP, AK4, AKAP1B, AKTIP, ALDH1L2, ALDH7A1, ALG5, AMY2A, AP1AR, AP1G1, AP1S2, AP3M2, APH1B, API5, APOOB, APPBP2, AQP7, ARCN1B, ARF1, ARFGAP1, ARFRP1, ARL6IP1, ARL6IP5B, ARL8BB, ARMC1, ASAH1B, ASB13B, ASCC1, ASPA, ATAD1B, ATAD3, ATL2, ATL3, ATP2A2B, ATP6AP2, ATP6V0A1A, ATP6V0A2B, ATP6V1D, ATPAF2, AURKAIP1, AZIN1, AZIN1B, B4GALT4, BACE2, BAD, BCAP29, BCAP31, BCAR3, BCAS2, BCL2L13, BECN1, BFAR, BIN3, BLOC1S1, BMS1, BNIP1B, BPNT2, BRMS1LB, BTG3, BUD23, BXDC2, BYSL, C13H6ORF89, C1GALT1C1, C1GALT1LB, C1QBP, C20H2ORF76, C7H1ORF50, CACFD1, CACNA2D1A, CACYBP, CALM3A, CAPRIN1A, CAPZA1B, CARM1, CARS1, CBWD, CCDC25, CCDC43, CCT2, CCT6A, CCT8, CD302, CDH4, CDK5RAP1, CDK7, CDKAL1, CDO1, CEBPZ, CELA1, CEPT1B, CFD, CHID1, CHKB, CHMP1A, CHMP2A, CHMP3, CHMP4B, CHPT1, CIAO1, CIAPIN1, CLMPB, CLN8, CLNS1A, CLPTM1L, CLTB, CLU, CMPK, CMSS1, CNBPB, CNPY1, COMMD9, COPS3, COPZ1, COPZ2, COQ3, COQ5, CPA4, CPA5, CPB1, CPN1, CPQ, CPSF3, CPVL, CRB2A, CRIPT, CRYL1, CS (PMID 37528559)
- CSNK1A1, CSNK2B, CTH, CTPS1B, CTSBA, CUL3B, DBT, DCAF13, DCTN5, DDOST, DDX1, DDX18, DDX21, DDX23, DDX39A, DDX47, DDX49, DDX52, DDX54, DDX56, DDX6, DDX61, DEPTOR, DERL1, DERL2, DGAT1A, DGCR6, DHODH, DHPS, DHX33, DHX35, DHX37, DIMT1L, DIS3, DKC1, DNAJA, DNAJA1, DNAJA2A, DNAJA2B, DNAJA3A, DNAJB11, DNAJB12A, DNAJB14, DNAJC11A, DNAJC19, DOLPP1, DPAGT1, DTWD1, EBAG9, EBNA1BP2, ECH1, EDC3, EFHD2, EFNA1B, EFTUD2, EIF2S1B, EIF2S2, EIF2S3, EIF3BA, EIF3J, EIF3M, EIF3S10, EIF4A1A, EIF4A3, EIF4E1C, EIF4E3, EIF4G1A, EIF5A, EIF6, ELA2, ELA3L, ELMOD2, ELP6, EMC3, EMC4, EMC6, EMC7B, EMG1, ENDOU, ENPP4, ERGIC3, ERLIN1, ERP27, ERP44, ETF1, EXOSC1, EXOSC2, EXOSC3, EXOSC6, EXOSC9, FAHD2A, FAM177A1, FAM3A, FAM3C, FAM83C, FAM98A, FBL, FBXO22, FBXW2, FCF1, FDPS, FKBP3, FKBP5, FOXRED1, FTH1B, FUBP3, FUNDC1, FYCO1A, G3BP1, G3BP2A, G6FL, GAA2, GALNT12, GALNT6, GAR1, GCLC, GCN1, GDPD1, GEMIN2, GET1, GFPT1, GGT5B, GGT7, GLMNA, GLYR1, GM2A, GMCL1, GMPR2, GMPS, GNB1B, GNL3, GOLGA7BA, GOLM1, GOLPH3B, GOPC, GORASP1, GOSR2, GOT1, GOT2B, GPN1, GPN3, GPR180, GRPEL1, GRWD1, GSDMEB, GSKIP, GSPT1L, GTF2E2, GTF2H4, GTPBP4 (PMID 37528559)
- HADH, HDGF, HEATR1, HEATR3, HEXA, HGH1, HMGCS1, HMOX1A, HMOX2B, HNRNPABA, HOOK2, HS1BP3, HSD11B1LA, HSDL2, HSP90AB1, HSPA13, HSPA9, HSPB8, HSPBP1, HSPD1, IARS1, ICMT, IDH3B, IDH3G, IFRD1, IFT20, IGFALS, IL11RA, IMP4, IMPDH2, ING4, INSIG1, INSIG2, IPO4, IPO7, IPO9, ITM2BB, JKAMP, KCTD9A, KDELR2B, KHDRBS1A, KIAA0319L, KLHDC2, KLHDC3, KLHL24A, KPNB1, KPNB3, KRAS, LAMTOR1, LCAT, LDAH, LDLRAP1B, LEPROT, LEPROTL1, LIMS1, LMAN1, LMAN2, LMBRD1, LMLN, LMNB2, LONP1, LRPAP1, LRRC47, LSG1, LSM14AA, LSM3, LSM4, LYAR, LYPLA1, LYRM4, LYRM7, M6PR, MAEA, MAGT1, MAK16, MAN1A1, MAN1B1B, MANF, MAPKAPK2A, MAPKAPK5, MCOLN1A, MCRIP2, MDH1AB, MED6, MEGF6, METTL1, METTL17, METTL9, MFSD8, MIBP2, MIEF2, MIF4GDB, MINPP1B, MIPEPA, MKRN2, MLEC, MLX, MMAA, MPHOSPH10, MPV17, MRPL10, MRPL12, MRPL15, MRPL20, MRPL24, MRPL44, MRPS16, MRTO4, MTFP1, MTR, MTREX, MYBBP1A, NAA20, NAA35, NAA50, NACA, NAGPA, NAMPT2, NAP1L4A, NAPGB, NARFL, NAT10, NCLN, NHLRC3, NIFK, NLE1, NMD3, NOC2L, NOC3L, NOC4L, NOL11, NOM1, NOP16, NOP2, NOP53, NOP58, NOSIP, NPM3, NR2F5, NSUN6, NT5M, NTPCR, NUB1, NUBP2, OAFA, OSTC, OTUD6B, OXCT1A, PA2G4B, PABPC1 (PMID 37528559)
- PAICS, PAOX, PAPSS1, PARP1, PARP16, PARVAA, PCBP2, PCCB, PCMTL, PCYOX1, PDAP1A, PDCD2, PDCD5, PDCD6, PDCL3, PDHA1A, PDHB, PDIA6, PDXP, PDZD11, PELI1B, PELO, PES, PEX19, PGAP2, PGRMC1, PGRMC2, PHB, PHB2A, PI4K2A, PIGC, PIGG, PIGH, PIGU, PIN4, PINX1, PIP4K2CA, PITPNB, PKD2, PLA2G7, PLEKHA8, PLEKHJ1, PLPP6, PM20D1.2, PMM2, PMPCA, PNP5B, PNPLA2, POFUT2, POLB, POLD3, POLR1C, POLR3A, POLR3B, POLR3C, POLR3D, POLR3E, PPAN, PPIB, PPIP5K2, PPM1AA, PPM1G, PPM1LA, PPME1, PPP1CAA, PPP2R1BB, PPP2R5A, PPTC7, PRELID1A, PRELID1B, PRKAB2, PRKACAA, PRKACBA, PRKACBB, PRKAR1AB, PRKCSH, PRMT1, PRMT3, PRMT7, PRPF19, PRPS1B, PRRC1, PRSS59, PSEN2, PSMA2, PSMA8, PSMB1, PSMD12, PSMD5, PSMF1, PSMG3, PTCD1, PTDSS1A, PTDSS2, PTRH2, PURAA, PYCR1B, PYCR3, QARS1, R3HCC1L, RAB10, RAB21, RAB27A, RAB28, RAB31, RAB4A, RAB5IF, RAB8A, RABAC1, RAC1, RAD1, RAE1, RANBP1, RBIS, RBM28, RBM34, RBP4, RCCD1, RDH14B, RER1, RETREG3, RFK, RHBDD1, RHBDL3, RHOGD, RHOT1A, RIMOC1, RIOK1, RIOX1, RIOX2, RNASEH2A, RNF10, RNF115A, RNF121, RNF13, RNF14, RNF150B, RNF175, RNF26, RNF7, RNF8, RNFT1, RP2, RPF1, RPL13A, RPL23, RPL24, RPL36, RPL7L1, RPN1 (PMID 37528559)
- RPN2, RPRD1B, RPS27.1, RPS29, RPS3A, RPS6KB1B, RPZ4, RRP12, RRP15, RRP1B, RRP9, RSL1D1, RSL24D1, RWDD, RWDD1, SAAL1, SACM1LA, SAMM50L, SARAF, SART3, SCAMP3, SCAMP4, SCARB2C, SDAD1, SDC4, SDHAF2, SEC11A, SEC61A1A, SEH1L, SELENOI, SELENOO1, SELENOT2, SERBP1A, SETA, SF3A2, SF3A3, SF3B5, SH3GLB1A, SH3GLB2B, SHMT2, SHQ1, SINHCAFL, SLBP, SLC15A4, SLC17A9B, SLC22A16, SLC25A17, SLC25A32, SLC25A40, SLC25A43, SLC25A44A, SLC27A1A, SLC33A1, SLC35A1, SLC35A2, SLC35B1, SLC35B3, SLC35D1, SLC35E1, SLC35F5, SLC35F6, SLC37A2, SLC38A8B, SLC39A13, SLC46A1, SLC46A3, SLC47A1, SLC71A1-2, SLC9A6A, SLCO3A1A, SLIRP, SMAD2, SMIM7, SMU1A, SMYD5, SNAP29, SNAPIN, SND1, SNU13B, SNW1, SOAT1, SOAT2, SPAG7, SPCS2, SPNS1, SPOPLA, SPOUT1, SPRYD7B, SPSB1, SPTLC1, SRA1, SRM, SRP68, SRP72, SRPRA, SRPRB, SSB, SSR1, SSR2, SSR4, SSU72, ST3GAL2, STAM2, STEEP1, STK16, STK38A, STRAP, STT3A, STX10, STX5A, SUPV3L1, SYNCRIP, SYPL2A, SYPL2B, SYS1, TARS3, TAX1BP3, TBC1D13, TBC1D15, TBC1D23, TBL1XR1B, TBL3, TCEA2, TCN2, TDO2A, TEX10, TEX261, TFAM, TGDS, THUMPD1, TIMM17A, TIMM22, TIMM23A, TIMM44, TINAGL1, TM9SF1, TM9SF3, TM9SF4, TMA16, TMBIM4, TMBIM6, TMCO1, TMED10, TMED7, TMEM106BA, TMEM106BB, TMEM110L, TMEM120A, TMEM127, TMEM129 (PMID 37528559)
- TMEM147, TMEM14A, TMEM168A, TMEM181, TMEM184A, TMEM184C, TMEM19, TMEM234, TMEM50A, TMEM63A, TMEM87B, TMEM9, TMEM9B, TMX2B, TOLLIP, TOMM22, TOP1A, TOR2A, TPRA1, TPT1, TRABD, TRAPPC3, TRIP4, TRMT11, TRMT2A, TRMT6, TSN, TSPAN11, TSPAN36, TSPAN7, TSR1, TSTD3, TTC27, TUSC2B, TVP23B, TWF1A, TXNDC12, TXNDC15, TXNDC9, TXNIPA, U2AF2A, UBAP1, UBE2A, UBE2G1B, UBL4A, UBL5, UMPS, UPRT, URAHA, URB1, USP10, UTP15, UTP20, UTP25, UTP4, UTP6, VAMP3, VMA21, VPS25, VPS26A, VPS26B, VPS35, VPS4B, VPS50, VPS54, WDR12, WDR3, WDR43, WDR46, WDR73, WDR77, WDSUB1, WLS, XAB2, XPOT, YIPF1, YIPF4, YKT6, YWHAE1, ZBTB16A, ZBTB8OS, ZC3H15, ZCCHC4, ZDHHC13, ZDHHC15B, ZDHHC16, ZDHHC3A, ZDHHC7, ZFYVE27, ZMAT2, ZMPSTE24, ZNF593, ZW10 (PMID 37528559)
- AACS, ABCC8, ABLIM1A, ACAP3A, ACKR3, ACSBG2, ADAM15, ADAM8B, ADAMTS1, ADAMTS5, ADAMTSL5, ADCY6B, ADCY9, ADD3B, AEBP1A, AEBP1B, AFAP1L1A, AGFG1B, AGTR2, AK5, AK7A, ALAD, ALCAMB, ALDH1A2, ALDOCB, ANGPTL1A, ANTXR1B, ANTXR1D, ANXA13, ANXA1A, ANXA2A, ANXA2B, ANXA3B, ANXA5B, AOC2, APLP1, APLP2, APOEB, APPL2, AQP1A.1, AR, ARHGAP42, ARHGDIG, ARPC1B, ARSB, ARVCFB, ATP1B1A, ATP6V1E1B, AXIN2, BAG2, BBX, BCAM, BCAR1, BCO2A, BICC1A, BLVRB, BMPR1BA, BNC1, BNC2, BRMS1, C1QTNF5, C6, C7A, C7B, CALR3, CAPGB, CAPN2B, CAPNS1, CASP20, CASQ2, CAV1, CAVIN1B, CBFB, CCDC3A, CCDC90B, CCN4A, CCND2A, CCNE2, CD151, CD63, CD81A, CD82B, CD9A, CDAB, CDC42EP5, CDKL1, CDKN1BB, CEBPB, CEBPD, CENPV, CEP170AA, CERS2B, CFAP161, CFAP36, CFAP57, CHKA, CLDN5A, CLSTN1, CMTM3, CMTM4, CMTM7, CNKSR1, COL12A1A, COL4A1, COL4A2, COL5A2A, COL6A1, COL6A2, COMTD1, COQ10B, CORO1A, CORO2BB, COTL1, COX4I2, CPAMD8, CPE, CPNE3, CPS1, CRABP2B, CRISPLD2, CROT, CRTAP, CRYM, CSK, CSRP1A, CTHRC1B, CTSBB, CTSF, CTSH, CTSK, CTSZ, CXCL14, CYP11A1.2, CYP19A1A, CYP51, DAO.2, DAPP1, DCN, DCSTAMP, DDR2A, DEGS1, DGKAA, DGKH, DHRS3B, DHRS7, DHX58, DIPK1AB, DLC1, DLEC1, DMC1 (PMID 33138996)
- DNAH1, DNAJB2, DNALI1, DNM2B, DNMT3AB, DOCK10, DOCK8, DOCK9B, DPEP1, DPEP2, DPYDB, DRAM1, DSPA, DSPB, DYNC1I1, DYNLT1, DYNLT5, DYRK2, ECE2B, EDNRAA, EFEMP2A, EFHC1, EFNB2A, EGFL7, EHBP1L1, EHD2B, ELMO3, ELOVL4B, ELOVL6, EMILIN1B, EML1, EMP3B, EMX2, ENPP6, EOGT, EPDL1, EPHA3, EPN3A, ERAP2, ERG28, ESAMB, ESYT1B, EVA1BA, EVA1BB, EZH1, F2R, F2RL2, F3A, FABP3, FADS2, FAM13A, FAM89B, FAT1A, FAT4, FBLIM1, FBLN1, FBN1, FERMT1, FGF10A, FGFR2, FHL1A, FIBINB, FKBP10A, FKBP1B, FLT1, FLT4, FMNL3, FNDC1, FOXL2B, FOXO1A, FOXRED2, FRMD4A, FRMD6, FSTL1B, FSTL3, FZD2, FZD6, GADD45AA, GADD45AB, GADD45GA, GALNT16, GAS1A, GAS7, GATA6, GDA, GLI2A, GMFB, GNB2, GNG2, GPC1B, GPIB, GPM6BB, GPR137B, GPX3, GPX8, GRB10B, GRB14, GREM1, GRIA3, GSNA, GUCY1B1, H1F0, HACD1, HAS2, HBAE1.3, HBBE2, HEPHL1B, HEY1, HFM1, HIVEP2A, HLX1, HMCN1, HMGB1, HMGCRA, HORMAD1, HRASB, HSD17B3, HSP90B1, HSPB1, HSPB7, HTRA1A, HTRA1B, HTRA3, IER5L, IFFO2B, IFI35, IGFBP1A, IGFBP3, IGFBP5A, IGFBP7, IGFLR1, IKBKB, ILDR2, INVS, IQCJ-SCHIP1, IRAK4, IRF1B, IRF7, IRF9, IRX3A, IRX5A, ISLR2, ISOC2, ITGA2.2, ITGA6B, ITGB1A, ITGB3A, ITPKA, JAM2A, KANK2 (PMID 33138996)
- KCNN4, KIF13A, KIF27, KLC1A, KLF6A, LAMA2, LAMA5, LAMB1A, LCP1, LECT2L, LEF1, LENG9, LGMN, LHFPL2B, LHX9, LINGO3A, LIPF, LIX1L, LMNA, LOXL3B, LPAR1, LPAR3, LPCAT2, LRATB.1, LRCH1, LTBP1, LTBP2, LTBP3, LTC4S, LZTS1, MACROH2A2, MAFB, MAGI2B, MAMDC2, MAP1AB, MAPK1, MAPK13, MAPK4, MAPKAPK3, MAPRE2, MARVELD1, MBNL1, MCAMA, MCMDC2, MDKA, MDM4, MED13A, MERTKA, MET, METRNLA, MFAP2, MFGE8B, MICU3A, MINPP1A, MME, MMP14A, MMP2, MOB3A, MORN3, MPDZ, MPEG1.2, MPZL2, MRC2, MSH5, MSMO1, MSNB, MST1RA, MXRA8A, MXRA8B, MYCT1B, MYD88, MYH9B, MYL9A, MYO1CB, MYO5C, MYOFL, MYRF, NACC2, NAV3, NCCRP1, NCF4, NDRG1A, NDUFS1, NEDD4A, NEDD9, NEK7, NEURL1B, NFE2L2A, NFIB, NFIC, NFKB1, NHERF1A, NIBAN2A, NID1A, NKD2A, NMI, NOG1, NOG3, NPHP3, NPTNB, NPTX1L, NR2F1A, NR2F2, NR5A1A, NRADD, NRBP2B, NRN1A, NRP1A, NRROS, NUAK1B, NUPR1B, ODAD4, ODC1, OGFR2, OSR2, OTOR, P3H2, P3H3, P3H4, P4HA1B, P4HA2, PAPSS2A, PARK7, PARVB, PCDH10A, PCDH12, PCDH18B, PCDH19, PCDH7B, PDE4B, PDE6B, PDGFD, PDLIM7, PFKFB3, PGM5, PGR, PHLDB2A, PHYHD1, PICALMB, PIGR, PIH1D3, PKNOX2, PKP2, PLA2G4AB, PLAT, PLCD4B, PLCE1, PLCG2, PLD4, PLEK (PMID 33138996)
- PLEKHB2, PLEKHH2, PLOD1A, PLOD2, PLPP3, PLTP, PLXDC2, PLXNB2B, PLXNC1, PMP22A, POC1BL, POPDC1, PPFIBP1B, PPL, PPP1R13L, PPP1R14BB, PPP2R2C, PPP6C, PRDX1, PRELP, PRICKLE1A, PRKCAB, PRKD2, PROS1, PROZA, PRSS12, PRTFDC1, PSMB10, PSMB8A, PSMB9A, PSME2, PSTPIP1A, PTER, PTGES, PTGIS, PTGR1, PTHLHA, PTP4A1, PTPN14, PTPN6, PTPRF, PTPRUA, PTX3B, PXDC1B, PXDN, PXMP2, QKI2, RAB30, RAB37, RAI14, RASA3, RASGRP3, RBL2, RBM47, RBMS1A, RBMS2B, RBMS3, RELN, RFTN1A, RGCC, RGS5A, RHBDF1A, RHPN1, RIBC1, RND1, RND3B, RNF157, ROR2, RPL35, RRAS, RSPH3, RSPH4A, RSPH9, S100A10A, S100A10B, S1PR2, SACS, SAT2A.2, SBSPON, SC5D, SCARA5, SCARF1, SCDB, SCG3, SDCBP2, SDR16C5A, SEMA3AA, SEMA3C, SEMA3FB, SEMA3H, SEMA4C, SEMA6BB, SEMA7A, SERPINB1, SERPINH1A, SFRP1A, SGCA, SGCE, SGK1, SH2B3, SH3BP4, SH3PXD2B, SKIA, SLC16A3, SLC16A6A, SLC16A6B, SLC1A3A, SLC25A4, SLC2A3B, SLC35D2, SLC38A2, SLC38A3B, SLC38A5A, SLC39A1, SLC43A2B, SLC7A5, SMAD6, SMC1B, SMPDL3B, SMTNL, SNX10B, SNX19A, SNX33, SOX7, SPAG1, SPARC, SQLEA, SRPX, ST3GAL8, ST5, STAC, STAR, STARD10, STAT1A, STAT3, STAT6, STEAP4, STX19, STXBP1A, SUFU, SULT1ST5, SULT1ST6, SUSD1, SWAP70A, SWAP70B, SYPL1, SYT10, SYT4, TAF4, TAP1 (PMID 33138996)
- TAPBP.2, TAPBPL, TDRD7B, TEX11, TFPI2, TGFB1A, TGFB1I1, TGFB2, TGFB3, TGFBR3, TGM1L1, TGM2B, THBS3A, TIMP2B, TIMP3, TM4SF18, TMEM100, TMEM150C, TMEM45A, TMEM47, TNFAIP3, TNFAIP6, TNFAIP8L3, TNFRSF19, TNFRSFA, TNFSF10, TNS2B, TNS3, TOR3A, TOR4AA, TPM4, TRIM2A, TRIM8B, TRPM6, TSHZ3B, TTC28, UBA52, UBA7, USTA, VASN, VAT1, VAV1, VEGFAA, VEGFC, VEGFD, VGLL4B, VSTM4A, WDR17, WIPI1, WNT4, WSB2, XIRP2A, YAP1, YRK, ZBTB20, ZBTB46, ZC4H2, ZEB2B, ZFHX4, ZNF367, ZNF503, ZNF516, ZNFX1 (PMID 33138996)

Perfluorooctane sulfonic acid results in decreased expression of mRNA:
- ACACB, ACAP1, ACO2, ACOT9.1, ACSBG2, ADAR, AGBL5, AGFG1A, AKT1, ALP3, ALS2B, AMACR, AMPD2B, AMPD3B, ANAPC2, ANKIB1, ANKLE2, ANKS3, AOX6, AP3B2, ARFGEF1, ARFGEF3, ARFIP1, ARHGEF11, ARHGEF25B, ARHGEF37, ARMC9, ARMH3, ASAP1, ATF7A, ATG2A, ATR, ATXN2, ATXN2L, BAIAP2L1A, BBS4, BCAT2, BIVM, BLM, BMAL2, BRAF, BRF1B, BTBD10A, BTK, C1QTNF1, C6, CACNA1DB, CACNB1, CAPNS1B, CARD14, CARHSP1, CARNMT1, CASKA, CAST, CASTOR2, CCAR1, CCDC39, CCNB1, CCNL1A, CCNT2A, CDC27, CDK1, CDK4, CEMIP2, CENATAC, CENPF, CEP135, CEP85, CEP95, CFAP410, CGN, CGNL1, CHD4B, CHD9, CHERP, CKAP5, CLASP1A, CLASP2, CLASRP, CLIP1A, CLK2A, COG1, COG4, COG5, COMMD7, COPS5, CORO2AA, CPEB1B, CPT1A2B, CPT1B, CRACR2AA, CRTC1A, CRTC3, CRYZL1, CSNK2A2B, CYTH1A, DCAF15, DCAF5, DDX42, DENND1A, DENND1C, DENND3A, DENND4C, DEPDC5, DET1, DGAT1B, DHX34, DIP2C, DLG1B, DLG2, DLG3, DLX3B, DMXL2, DNAH2, DNAJC10, DNAJC13, DNAJC27, DNM2A, DOCK10, DOCK5, DOCK7, DOP1A, DORIP1, DOT1L, DSP, DST, DSTYK, EEA1, EEF2K, EGFL7, EIF2AK4, EML1, EML3, ENGASE, ENTPD1, ENTPD4, EP300B, EP400, EPC1A, EPN3A, ERCC1, ERCC5, ESRP2, ESYT2B, ETNK1, EWSR1, EXOC2, EXOC3L2B, FAM107B, FAM149B1 (PMID 37528559)
- FAM184AA, FAM193A, FAM193B, FBF1, FBXL4, FBXO18, FCHO1, FCSK, FERRY3, FGFR1A, FHOD1, FIBPA, FIG4A, FIRRM, FNBP4, FRAS1, FRMD4BA, FRMD6, FRMD8, FTCD, GABRR3A, GAMT, GIGYF2, GIT2B, GK5, GKUP, GLB1, GNPTAB, GPR137C, GPS2, GPSM2, GRAMD1C, GRK5L, GSTP1, GTF2B, GTF2H3, GTF2IRD1, GTF3C1, GTF3C3, HACE1, HAUS3, HEATR5B, HECTD4, HERC3, HIP1, HIVEP1, HMCES, HMGXB3, HMGXB4A, HNRNPD, HNRNPL, HPS3, HPS5, HSD17B14, HSPB7, HSPG2, HUWE1, HYCC1, ICE2, IFT70, IGHMBP2, IKBKB, IKBKG, ILF3B, ILKAP, INF2, ING3, INO80D, INPP4AB, INPP5B, INTS13, INTS3, INTS4, INVS, IQGAP3, IQSEC1, IRF2, ISY1, ISYNA1, ITFG2, ITGB4, ITPR1A, ITSN1, JAKMIP1, JPT1B, KATNA1, KCTD6B, KDM2AB, KDM4C, KDM5A, KDM6A, KEAP1A, KHDC4, KIAA0100, KIF20A, KIF21A, KIF7, KIFBP, KIFC1, KIFC3, KLHL17, KLHL7, KPNA2, KPTN, LAMA5, LCMT1, LDHD, LEPR, LIN37, LNX2A, LRR1, LRRC1, LRRC40, LRRC45, LUC7L3, LYST, MACF1A, MACO1B, MADD, MALT1, MAN2C1, MAP2K4B, MAP3K4, MAP3K5, MAP4K2, MAP4K5, MAPK15, MARCKSL1A, MARK1, MARK3A, MATR3L1.1, MCF2LB, MCM7, MED13A, MED16, MED19A, METTL8, MIA2, MIA3, MICAL3A, MID1, MIER1B, MKLN1, MKRN1, MLF2, MLLT10, MOCOS, MRS2, MSH3, MSH6 (PMID 37528559)
- MTA3, MTHFSD, MTMR2, MTMR6, MTMR7B, MTOR, MVB12BB, MYCBP2, MYH14, MYO1B, MYO5C, MYO6B, MYO7A, MYO9AA, MYOG, MYZAP, NADKB, NAXD, NBEAL1, NBR1B, NCAPH, NCOR2, NDST1B, NDUFAF6, NDUFB9, NDUFS5, NDUFS7, NEDD1, NEURL4, NFRKB, NIPBLA, NISCH, NIT1, NLRC3, NOL6, NOTCH1B, NPRL2, NPRL3, NR1H4, NR2C1, NRARPA, NRD1B, NRDE2, NSD1B, NT5C2B, NT5DC2, NUCB1, OGT.1, OSBPL11, OSBPL1A, OSBPL9, OTOR, OTUD7A, PAFAH1B3, PAN2, PARP4, PAXBP1, PBRM1, PCM1, PDE8A, PDPR, PDS5B, PDSS2, PER1B, PHF10, PHKA1A, PHKA2, PHLPP1, PHTF1, PHYKPL, PIAS1B, PICALMA, PIH1D1, PIK3R4, PIKFYVE, PKP1, PLA2G6, PLCD3A, PLCE1, PLD1B, PLD7, PLEKHA5, PLXNB1B, PNISR, PNKP, PNN, PNPLA7B, POP7, PPAT, PPFIA1, PPFIA3, PPIP5K1B, PPM1KB, PPP2R3A, PRDM10, PRKD3, PRKDC, PRPF39, PRTGA, PTBP1B, PTGIS, PTGS1, PTK2BB, PTPN21, PTPN23A, PTPN3, PTTG1, RAD9A, RADX, RAF1A, RALGAPB, RANBP3B, RAP1GAP2A, RAPGEF1B, RASA1A, RASGRP3, RASL11A, RASSF4A, RBM17, RBM18, RBM25A, RBM25B, RBM45, RBM5, RCOR1, RECQL5, RELCH, REV1, RFX1A, RGL2, RHBDD3, RHBDL2, RHOT1B, RIPOR3, RNF123, RNF144B, RNPC3, RNPEPL1, ROCK2A, RPAP1, RPAP2, RPGRIP1, RPRD2B, RPS6KAL, RSRC2, RTCA, RTTN, SAFB, SAP130A, SBF1 (PMID 37528559)
- SBF2, SCLT1, SCMH1, SCYL2, SDCCAG8, SERAC1, SESN2, SF1, SF3B1, SFSWAP, SGIP1A, SGSH, SGSM3, SH3PXD2AA, SH3PXD2B, SHRPRBCK1R, SIPA1L2, SKIC3, SLC12A3, SLC1A1, SLC22A17, SLC35D2, SLC38A10, SLC39A6, SLC4A3, SLC4A8, SLC5A9, SLC66A2, SLC6A13, SLC6A14, SLF2, SLTM, SMAP2, SMARCAL1, SMARCC1B, SMC4, SMCHD1, SMG1, SMN1, SMPD4, SNAI1A, SNX14, SPDL1, SPG11, SPP2, SPTAN1, SRGAP2, SRRD, SRRT, SRSF11, SRSF2A, SSX2IPA, ST14A, ST6GAL1, STAB1, STK11IP, STRN3, STS, STXBP1A, STXBP3, SUB1B, SUGP1, SUSD1, SYNJ1, SYTL1, SYTL4, TADA2A, TAF10, TAF2, TAF6, TAF6L, TANC2B, TARS2, TBC1D1, TBC1D2B, TBC1D5, TBCD, TBCK, TBK1, TCEA1, TECPR1B, TELO2, TGM2B, TGM8, TIAM1A, TK2, TLK2, TM2D1, TMCO6, TMEM151BA, TMEM269, TMLHE, TNK1, TNKSB, TOP2A, TOP2B, TPCN1, TPRB, TRAPPC10, TRAPPC8, TRIM2A, TRIM69, TRIM8B, TRIOA, TRIP12, TRNAU1APB, TSC2, TTC17, TTC21B, TTLL5, TUBGCP3, TXNDC5, U2SURP, UBAC1, UBAP2A, UBE2C, UBE4B, UBR2, UBR3, UBR4, UBXN2A, UGL, ULK3, UNC13D, UNC79, UNK, UPF1, URI1, USP48, VARS2, VEGFC, VIPAS39, VPS16, VPS51, WACA, WASF3B, WDR18, WDR24, WDR37, WDR59, WDR91, WWC3, XPNPEP2, XPO1A, XPO1B, XRCC1, YLPM1, YTHDF3, ZC3H14, ZFAND2A (PMID 37528559)
- ZFAT, ZFC3H1, ZMP:0000000662, ZMYM4, ZMYND8, ZNF131, ZNF143B, ZNF276, ZNF341, ZNF414, ZNF512B, ZNF598, ZRANB2 (PMID 37528559)
- ALG11, EXD2, FBXO30A, FZD8A, NPHS1, NUP155, PMELA, SLC9A1B (PMID 33138996)

Interactions in context:
- [perfluorooctane sulfonic acid co-treated with perfluorooctanoic acid co-treated with perfluoro-n-nonanoic acid] results in decreased expression of AATKB mRNA (PMID 33138996)
- [perfluorooctane sulfonic acid co-treated with perfluorooctanoic acid co-treated with perfluoro-n-nonanoic acid] results in increased expression of ABAT mRNA (PMID 33138996)
- [perfluorooctane sulfonic acid co-treated with perfluorooctanoic acid co-treated with perfluoro-n-nonanoic acid] results in increased expression of ABLIM1A mRNA (PMID 33138996)
- [perfluorooctane sulfonic acid co-treated with perfluorooctanoic acid co-treated with perfluoro-n-nonanoic acid] results in increased expression of ADAM15 mRNA (PMID 33138996)
- [perfluorooctane sulfonic acid co-treated with perfluorooctanoic acid co-treated with perfluoro-n-nonanoic acid] results in increased expression of ADAM8B mRNA (PMID 33138996)
- [perfluorooctane sulfonic acid co-treated with perfluorooctanoic acid co-treated with perfluoro-n-nonanoic acid] results in increased expression of ADAMTS20 mRNA (PMID 33138996)
- [perfluorooctane sulfonic acid co-treated with perfluorooctanoic acid co-treated with perfluoro-n-nonanoic acid] results in increased expression of ADAMTSL3 mRNA (PMID 33138996)
- [perfluorooctane sulfonic acid co-treated with perfluorooctanoic acid co-treated with perfluoro-n-nonanoic acid] results in increased expression of ADAMTSL5 mRNA (PMID 33138996)
- [perfluorooctane sulfonic acid co-treated with perfluorooctanoic acid co-treated with perfluoro-n-nonanoic acid] results in increased expression of ADCY6B mRNA (PMID 33138996)
- [perfluorooctane sulfonic acid co-treated with perfluorooctanoic acid co-treated with perfluoro-n-nonanoic acid] results in increased expression of AFAP1L1A mRNA (PMID 33138996)
- [perfluorooctane sulfonic acid co-treated with perfluorooctanoic acid co-treated with perfluoro-n-nonanoic acid] results in increased expression of AGTR2 mRNA (PMID 33138996)
- [perfluorooctane sulfonic acid co-treated with perfluorooctanoic acid co-treated with perfluoro-n-nonanoic acid] results in decreased expression of AHCTF1 mRNA (PMID 33138996)
- [perfluorooctane sulfonic acid co-treated with perfluorooctanoic acid co-treated with perfluoro-n-nonanoic acid] results in increased expression of ALAS2 mRNA (PMID 33138996)
- [perfluorooctane sulfonic acid co-treated with perfluorooctanoic acid co-treated with perfluoro-n-nonanoic acid] results in increased expression of ALDH1A3 mRNA (PMID 33138996)
- [perfluorooctane sulfonic acid co-treated with perfluorooctanoic acid co-treated with perfluoro-n-nonanoic acid] results in increased expression of ALDOCB mRNA (PMID 33138996)
- [perfluorooctane sulfonic acid co-treated with perfluorooctanoic acid co-treated with perfluoro-n-nonanoic acid] results in decreased expression of ALG11 mRNA (PMID 33138996)
- [perfluorooctane sulfonic acid co-treated with perfluorooctanoic acid co-treated with perfluoro-n-nonanoic acid] results in decreased expression of ANAPC2 mRNA (PMID 33138996)
- [perfluorooctane sulfonic acid co-treated with perfluorooctanoic acid co-treated with perfluoro-n-nonanoic acid] results in increased expression of ANGPTL4 mRNA (PMID 33138996)
- [Hydrocarbons, Chlorinated co-treated with pentabromodiphenyl ether co-treated with perfluorooctane sulfonic acid] results in increased expression of ANK3A mRNA (PMID 37528559)
- [perfluorooctane sulfonic acid co-treated with perfluorooctanoic acid co-treated with perfluoro-n-nonanoic acid] results in decreased expression of ANKHD1 mRNA (PMID 33138996)
- [perfluorooctane sulfonic acid co-treated with perfluorooctanoic acid co-treated with perfluoro-n-nonanoic acid] results in decreased expression of ANKRD12 mRNA (PMID 33138996)
- [perfluorooctane sulfonic acid co-treated with perfluorooctanoic acid co-treated with perfluoro-n-nonanoic acid] results in increased expression of ANKRD1A mRNA (PMID 33138996)
- [Hydrocarbons, Chlorinated co-treated with pentabromodiphenyl ether co-treated with perfluorooctane sulfonic acid] results in decreased expression of ANKS3 mRNA (PMID 37528559)
- [perfluorooctane sulfonic acid co-treated with perfluorooctanoic acid co-treated with perfluoro-n-nonanoic acid] results in increased expression of ANXA13 mRNA (PMID 33138996)
- [perfluorooctane sulfonic acid co-treated with perfluorooctanoic acid co-treated with perfluoro-n-nonanoic acid] results in increased expression of ANXA1A mRNA (PMID 33138996)
- [perfluorooctane sulfonic acid co-treated with perfluorooctanoic acid co-treated with perfluoro-n-nonanoic acid] results in increased expression of ANXA2A mRNA (PMID 33138996)
- [perfluorooctane sulfonic acid co-treated with perfluorooctanoic acid co-treated with perfluoro-n-nonanoic acid] results in increased expression of ANXA2B mRNA (PMID 33138996)
- [perfluorooctane sulfonic acid co-treated with perfluorooctanoic acid co-treated with perfluoro-n-nonanoic acid] results in increased expression of ANXA5B mRNA (PMID 33138996)
- [Hydrocarbons, Chlorinated co-treated with pentabromodiphenyl ether co-treated with perfluorooctane sulfonic acid] results in increased expression of APH1B mRNA (PMID 37528559)
- [perfluorooctane sulfonic acid co-treated with perfluorooctanoic acid co-treated with perfluoro-n-nonanoic acid] results in increased expression of APLP1 mRNA (PMID 33138996)
- [perfluorooctane sulfonic acid co-treated with perfluorooctanoic acid co-treated with perfluoro-n-nonanoic acid] results in increased expression of APLP2 mRNA (PMID 33138996)
- [perfluorooctane sulfonic acid co-treated with perfluorooctanoic acid co-treated with perfluoro-n-nonanoic acid] results in increased expression of APOEB mRNA (PMID 33138996)
- [Hydrocarbons, Chlorinated co-treated with pentabromodiphenyl ether co-treated with perfluorooctane sulfonic acid] results in increased expression of ARFRP1 mRNA (PMID 37528559)
- [perfluorooctane sulfonic acid co-treated with perfluorooctanoic acid co-treated with perfluoro-n-nonanoic acid] results in decreased expression of ARHGAP45B mRNA (PMID 33138996)
- [perfluorooctane sulfonic acid co-treated with perfluorooctanoic acid co-treated with perfluoro-n-nonanoic acid] results in decreased expression of ARHGEF28 mRNA (PMID 33138996)
- [perfluorooctane sulfonic acid co-treated with perfluorooctanoic acid co-treated with perfluoro-n-nonanoic acid] results in increased expression of ARMC3 mRNA (PMID 33138996)
- [perfluorooctane sulfonic acid co-treated with perfluorooctanoic acid co-treated with perfluoro-n-nonanoic acid] results in increased expression of ARSJ mRNA (PMID 33138996)
- [perfluorooctane sulfonic acid co-treated with perfluorooctanoic acid co-treated with perfluoro-n-nonanoic acid] results in increased expression of ATF3 mRNA (PMID 33138996)
- [perfluorooctane sulfonic acid co-treated with perfluorooctanoic acid co-treated with perfluoro-n-nonanoic acid] results in increased expression of ATP1B1A mRNA (PMID 33138996)
- [perfluorooctane sulfonic acid co-treated with perfluorooctanoic acid co-treated with perfluoro-n-nonanoic acid] results in increased expression of ATP2B2 mRNA (PMID 33138996)
- [perfluorooctane sulfonic acid co-treated with perfluorooctanoic acid co-treated with perfluoro-n-nonanoic acid] results in decreased expression of ATP2C1 mRNA (PMID 33138996)
- [Hydrocarbons, Chlorinated co-treated with pentabromodiphenyl ether co-treated with perfluorooctane sulfonic acid] results in increased expression of ATP6V0A2B mRNA (PMID 37528559)
- [perfluorooctane sulfonic acid co-treated with perfluorooctanoic acid co-treated with perfluoro-n-nonanoic acid] results in decreased expression of ATP8A2 mRNA (PMID 33138996)
- [Hydrocarbons, Chlorinated co-treated with pentabromodiphenyl ether co-treated with perfluorooctane sulfonic acid] results in decreased expression of ATXN2 mRNA (PMID 37528559)
- [perfluorooctane sulfonic acid co-treated with perfluorooctanoic acid co-treated with perfluoro-n-nonanoic acid] results in increased expression of AXIN2 mRNA (PMID 33138996)
- [Hydrocarbons, Chlorinated co-treated with pentabromodiphenyl ether co-treated with perfluorooctane sulfonic acid] results in increased expression of AXL mRNA (PMID 37528559)
- [perfluorooctane sulfonic acid co-treated with perfluorooctanoic acid co-treated with perfluoro-n-nonanoic acid] results in increased expression of AXL mRNA (PMID 33138996)
- [perfluorooctane sulfonic acid co-treated with perfluorooctanoic acid co-treated with perfluoro-n-nonanoic acid] results in increased expression of B3GAT1 mRNA (PMID 33138996)
